KERA: pathway-derived functional interactions
Reactome functional interaction network. Organism: Homo sapiens.

- KERA is acted on by [catalysis] B3GNT2, B3GNT3, B3GNT4, B3GNT7, B4GALT1, B4GALT2, B4GALT3, B4GALT4, B4GALT5, B4GALT6, B4GAT1, CHST1, CHST2, CHST5, CHST6, ST3GAL1, ST3GAL2, ST3GAL3, ST3GAL4, ST3GAL6.